microRNA: hsa-miR-4271
Species: Homo sapiens
Database: miRTarBase
Content: experimentally tested microRNA to target interactions; genes are those of the organism named

Repressed targets with strong evidence (1):
- APOC3 (apolipoprotein C3): Luciferase reporter assay; PMID 27624799

Weak evidence from HITS-CLIP, PMID 19536157 (6):
GPR26, KIF6, ARL6IP4, INSIG2, NKIRAS2, C3orf36

Weak evidence from HITS-CLIP, PMID 21572407 (1):
UGT2B4

Weak evidence from HITS-CLIP, PMID 22927820 (1):
MC2R

Weak evidence from HITS-CLIP, PMID 23313552 (5):
ANGEL1, DCAF16, SELENOI, ZNF708, MIER3

Weak evidence from HITS-CLIP, PMID 23824327 (3):
- TET3 (tet methylcytosine dioxygenase 3)
- OSMR (oncostatin M receptor)
- TESMIN (testis expressed metallothionein like protein)

Weak evidence from PAR-CLIP, PMID 20371350 (12):
CCDC137, MARVELD1, IQSEC3, TRIM21, COL1A2, RTN3, ZNF703, HSPB6, CDT1, SP1, TMEM69, MIDN

Weak evidence from PAR-CLIP, PMID 21572407 (5):
- CSNK2A1 (casein kinase 2 alpha 1)
- HOXD13 (homeobox D13)
- MARCHF9 (membrane associated ring-CH-type finger 9)
- ORMDL3 (ORMDL sphingolipid biosynthesis regulator 3)
- SKI (SKI proto-oncogene)

Weak evidence from PAR-CLIP, PMID 22012620 (5):
CECR2, FRK, RPRD2, SCIN, TRIM71

Weak evidence from PAR-CLIP, PMID 22100165 (8):
BCL2L13, CNKSR3, DRAXIN, EMX1, MRO, NCEH1, WBP1L, WNT9B

Weak evidence from PAR-CLIP, PMID 22291592 (2):
AHCYL2, PADI1

Weak evidence from PAR-CLIP, PMID 23446348 (8):
- ANKRD45 (ankyrin repeat domain 45)
- DYNAP (dynactin associated protein)
- FKBP1A (FKBP prolyl isomerase 1A)
- GDI1 (GDP dissociation inhibitor 1)
- GLUL (glutamate-ammonia ligase)
- MAPK1 (mitogen-activated protein kinase 1)
- POM121C (POM121 transmembrane nucleoporin C)
- TUBB2A (tubulin beta 2A class IIa)

Weak evidence from PAR-CLIP, PMID 23592263 (121):
- ABHD14B (abhydrolase domain containing 14B)
- ABHD2 (abhydrolase domain containing 2, acylglycerol lipase)
- ADO (2-aminoethanethiol dioxygenase)
- AEN (apoptosis enhancing nuclease)
- ALDH3B1 (aldehyde dehydrogenase 3 family member B1)
- ALPK3 (alpha kinase 3)
- APH1A (aph-1A gamma-secretase subunit)
- AR (androgen receptor)
- ARIH1 (ariadne RBR E3 ubiquitin protein ligase 1)
- ARRB2 (arrestin beta 2)
- ASXL3 (ASXL transcriptional regulator 3)
- AZIN1 (antizyme inhibitor 1)
- B3GALNT2 (beta-1,3-N-acetylgalactosaminyltransferase 2)
- BBC3 (BCL2 binding component 3)
- BCL2L2-PABPN1 (BCL2L2-PABPN1 readthrough)
- BICRA (BRD4 interacting chromatin remodeling complex associated protein)
- BTRC (beta-transducin repeat containing E3 ubiquitin protein ligase)
- C19orf47 (chromosome 19 open reading frame 47)
- C20orf96 (chromosome 20 open reading frame 96)
- CACNB1 (calcium voltage-gated channel auxiliary subunit beta 1)
- CAVIN1 (caveolae associated protein 1)
- CDK14 (cyclin dependent kinase 14)
- CITED4 (Cbp/p300 interacting transactivator with ED-rich tail 4)
- CNOT6L (CCR4-NOT transcription complex subunit 6 like)
- CRTC2 (CREB regulated transcription coactivator 2)
- DDX11 (DEAD/H-box helicase 11)
- DPM2 (dolichyl-phosphate mannosyltransferase subunit 2, regulatory)
- DUSP9 (dual specificity phosphatase 9)
- E2F3 (E2F transcription factor 3)
- EIF4H (eukaryotic translation initiation factor 4H)
- EPB41L4B (erythrocyte membrane protein band 4.1 like 4B)
- ERG28 (ergosterol biosynthesis 28 homolog)
- FBXL18 (F-box and leucine rich repeat protein 18)
- FEM1A (fem-1 homolog A)
- FN3K (fructosamine 3 kinase)
- FOSL1 (FOS like 1, AP-1 transcription factor subunit)
- FXYD1 (FXYD domain containing ion transport regulator 1)
- GBA2 (glucosylceramidase beta 2)
- GPR20 (G protein-coupled receptor 20)
- GPR35 (G protein-coupled receptor 35)
- GRINA (glutamate ionotropic receptor NMDA type subunit associated protein 1)
- GRSF1 (G-rich RNA sequence binding factor 1)
- HDLBP (high density lipoprotein binding protein)
- ILK (integrin linked kinase)
- ISL2 (ISL LIM homeobox 2)
- ITM2C (integral membrane protein 2C)
- JUND (JunD proto-oncogene, AP-1 transcription factor subunit)
- KDM5C (lysine demethylase 5C)
- KLHDC3 (kelch domain containing 3)
- LCOR (ligand dependent nuclear receptor corepressor)
- LENG8 (leukocyte receptor cluster member 8)
- LHFPL3 (LHFPL tetraspan subfamily member 3)
- LRRC58 (leucine rich repeat containing 58)
- MARK2 (microtubule affinity regulating kinase 2)
- MAT2A (methionine adenosyltransferase 2A)
- MATCAP1 (microtubule associated tyrosine carboxypeptidase 1)
- MAX (MYC associated transcriptional regulator X)
- MPLKIP (M-phase specific PLK1 interacting protein)
- MPRIP (myosin phosphatase Rho interacting protein)
- MRE11 (MRE11 double strand break repair nuclease)
- MRPL12 (mitochondrial ribosomal protein L12)
- MRRF (mitochondrial ribosome recycling factor)
- NOL10 (nucleolar protein 10)
- NTN1 (netrin 1)
- NXPH3 (neurexophilin 3)
- OGT (O-linked N-acetylglucosamine (GlcNAc) transferase)
- OLR1 (oxidized low density lipoprotein receptor 1)
- OTUB1 (OTU deubiquitinase, ubiquitin aldehyde binding 1)
- PABPN1 (poly(A) binding protein nuclear 1)
- PAQR5 (progestin and adipoQ receptor family member 5)
- PEDS1 (plasmanylethanolamine desaturase 1)
- PEDS1-UBE2V1 (PEDS1-UBE2V1 readthrough)
- PFKFB2 (6-phosphofructo-2-kinase/fructose-2,6-biphosphatase 2)
- PIGP (phosphatidylinositol glycan anchor biosynthesis class P)
- PKNOX2 (PBX/knotted 1 homeobox 2)
- PLXND1 (plexin D1)
- POGZ (pogo transposable element derived with ZNF domain)
- PRICKLE4 (prickle planar cell polarity protein 4)
- PRRC2A (proline rich coiled-coil 2A)
- RAB15 (RAB15, member RAS oncogene family)
- RAB36 (RAB36, member RAS oncogene family)
- RARA (retinoic acid receptor alpha)
- REPIN1 (replication initiator 1)
- RGP1 (RGP1 partner of RAB6A GEF complex)
- RNF11 (ring finger protein 11)
- RREB1 (ras responsive element binding protein 1)
- RTBDN (retbindin)
- SDK1 (sidekick cell adhesion molecule 1)
- SERINC1 (serine incorporator 1)
- SESN2 (sestrin 2)
- SGPL1 (sphingosine-1-phosphate lyase 1)
- SH3PXD2A (SH3 and PX domains 2A)
- SHMT2 (serine hydroxymethyltransferase 2)
- SHOC2 (SHOC2 leucine rich repeat scaffold protein)
- SIX3 (SIX homeobox 3)
- SLC27A1 (solute carrier family 27 member 1)
- SLC35F6 (solute carrier family 35 member F6)
- SLC9A1 (solute carrier family 9 member A1)
- SNX19 (sorting nexin 19)
- SREBF1 (sterol regulatory element binding transcription factor 1)
- STS (steroid sulfatase)
- TAF12 (TATA-box binding protein associated factor 12)
- TAGLN2 (transgelin 2)
- TLR5 (toll like receptor 5)
- TNPO2 (transportin 2)
- TP53 (tumor protein p53)
- TPP1 (tripeptidyl peptidase 1)
- TRAM1 (translocation associated membrane protein 1)
- TRMT9B (tRNA methyltransferase 9B (putative))
- UBE2V1 (ubiquitin conjugating enzyme E2 V1)
- UNC5B (unc-5 netrin receptor B)
- UNK (unk zinc finger)
- VPS37C (VPS37C subunit of ESCRT-I)
- VPS72 (vacuolar protein sorting 72 homolog)
- WDTC1 (WD and tetratricopeptide repeats 1)
- YWHAE (tyrosine 3-monooxygenase/tryptophan 5-monooxygenase activation protein epsilon)
- ZFYVE27 (zinc finger FYVE-type containing 27)
- ZNF385A (zinc finger protein 385A)
- ZNF444 (zinc finger protein 444)
- ZNF467 (zinc finger protein 467)
- ZNF689 (zinc finger protein 689)

Weak evidence from PAR-CLIP, PMID 24398324 (4):
- NRBP1 (nuclear receptor binding protein 1)
- PHLDA3 (pleckstrin homology like domain family A member 3)
- RBPJL (recombination signal binding protein for immunoglobulin kappa J region like)
- ZCCHC3 (zinc finger CCHC-type containing 3)

Weak evidence from PAR-CLIP, PMID 26701625 (46):
HOXD3, MYH14, FOXJ2, CERS2, NAB2, SUSD6, PTK7, SBNO1, UBE2Z, HIC2, SENP2, STK35, ECE1, REEP4, SMYD5, C1D, ATXN1L, ZBTB20, LIMK1, MRPL44, SBF1, NACC1, ANKRD52, PYCR1, CHERP,
SZRD1, SLC7A5, PKM, LSM2, RHOC, MKNK2, SH3GL1, RALY, SMC1A, USP12, PLEKHM1, TEX261, COPZ1, TMEM86B, MAFG, CLDN4, ZSCAN25, ZBTB46, GLIS2, SMARCD1, CFL1

Weak evidence from PAR-CLIP, PMID 27292025 (8):
- NDUFB11 (NADH:ubiquinone oxidoreductase subunit B11)
- CYRIA (CYFIP related Rac1 interactor A)
- SYNGR2 (synaptogyrin 2)
- PTGIS (prostaglandin I2 synthase)
- TOR2A (torsin family 2 member A)
- DUSP8 (dual specificity phosphatase 8)
- CRK (CRK proto-oncogene, adaptor protein)
- TLN1 (talin 1)
